Possible Homo sapiens genes, matched automatically to the figure's text: MAPK8, MAPK9, MAPK10, PVR

Caption: Epithelial cells promote elimination of polarity‐deficient cells through Jun N‐terminal kinase (JNK)‐mediated Engulfment. In response to the emergence of oncogenic polarity‐deficient cells, surrounding wild‐type cells activate JNK signaling, which activates PVR‐ELMO/Mbc engulfment pathway. See text for details
Paper: Elimination of oncogenic cells that regulate epithelial homeostasis in Drosophila . Shizue Ohsawa. Dev Growth Differ. 2019 Jun;61(5):337-342. PMC6850057, F1
Pathway figure: Epithelial cells promote elimination of polarity‐deficient cells through Jun N‐terminal kinase (JNK)‐mediated Engulfment
